SynGO synapse annotation of Chrna3
GO-CAM causal activity model. Organism: Rattus norvegicus.
Rationale: Fig.4: Localization of alpha3 to the postsynaptic specialization of cholinergic synapses in the superior cervical ganglion is assayed using a RA-labeled toxin (toxin F/neuronal bungarotoxin/nBgt) that specifically binds the alpha3/beta2 nAChR subtype.. Experimental description: Tissues were from rat species: "Briefly, SCG of newborn rats (Sprague-Dawley) were dissociated enzymatically, ...."

Annotated activities:
1. activity of Chrna3 [cell-based assay, electron microscopy, immunodetection assay: PMID 3380297]
   occurs in: postsynaptic specialization membrane (part of cholinergic synapse (part of superior cervical ganglion)) [PMID 3380297]

Gene products: Chrna3